EC 5.3.1.27: 6-phospho-3-hexuloisomerase

Other names: 3-hexulose-6-phosphate isomerase; 6-phospho-3-hexulose isomerase; PHI; phospho-3-hexuloisomerase
Class: Isomerases (EC 5.-.-.-) > Intramolecular oxidoreductases (EC 5.3.-.-) > Interconverting aldoses and ketoses (EC 5.3.1.-)
Reaction catalysed:
- D-arabino-hex-3-ulose 6-phosphate = beta-D-fructose 6-phosphate
Rhea reactions: D-arabino-hex-3-ulose 6-phosphate = beta-D-fructose 6-phosphate (RHEA:25900)
Comments:
- This enzyme, along with EC 4.1.2.43, plays a key role in the ribulose-monophosphate cycle of formaldehyde fixation, which is present in many microorganisms that are capable of utilizing C1-compounds.
- The hyperthermophilic and anaerobic archaeon Pyrococcus horikoshii OT3 constitutively produces a bifunctional enzyme that sequentially catalyzes the reactions of EC 4.1.2.43 and this enzyme.
Pathways recorded on its proteins:
- One-carbon metabolism; formaldehyde assimilation via RuMP pathway; D-fructose 6-phosphate from D-ribulose 5-phosphate and formaldehyde (3)
- Carbohydrate biosynthesis; D-ribose 5-phosphate biosynthesis (1)

Swiss-Prot proteins (4 in 4 organisms):
- Bacillus subtilis (strain 168): hxlB (P42404)
- Methanocaldococcus jannaschii (strain ATCC 43067 / DSM 2661 / JAL-1 / JCM 10045 / NBRC 100440) (Methanococcus jannaschii): phi (Q58644)
- Methylomonas aminofaciens: rmpB (Q9S0X3)
- Mycobacterium gastri: rmpB (Q9LBW5)
